FUNICLE
Arabidopsis thaliana, PlantGSEA

PO:0020006 funicle

Collection: other

Genes (25):
AAP8, ADC2, AGF2, AKN2, APK, ARF6, ARF8, ATSK12, ATU2AF35A, BLH1, CLE25, CML23, CYP78A9, HEC3, IAMT1, MEE3, MIR160a, MIR160b, MIR160c, NDT2, NRT1.6, NTT, NUC-L1, SCP2, U2AF35B
